Organism: Rhodococcus jostii (strain RHA1)

Sub-pathway: 5-aminolevulinate from L-glutamyl-tRNA(Glu)
Step 1 of 2: Glutamyl-tRNA reductase, gene hemA (RHA1_ro02053), UniProt Q0SF26, EC 1.2.1.70
  (S)-4-amino-5-oxopentanoate + tRNA(Glu) + NADP(+) = L-glutamyl-tRNA(Glu) + NADPH + H(+) [RHEA:12344]
  Evidence for the pathway: by sequence model
Step 2 of 2: Glutamate-1-semialdehyde 2,1-aminomutase, gene hemL (RHA1_ro02037), UniProt Q0SF42, EC 5.4.3.8
  (S)-4-amino-5-oxopentanoate = 5-aminolevulinate [RHEA:14265]
  Cofactors: pyridoxal 5'-phosphate
  Location: Cytoplasm
  Evidence for the pathway: by sequence model

Sub-pathway: coproporphyrinogen-III from 5-aminolevulinate
Step 4 of 4: Uroporphyrinogen decarboxylase, gene hemE (RHA1_ro06858), UniProt Q0S1F6, EC 4.1.1.37
  uroporphyrinogen III + 4 H(+) = coproporphyrinogen III + 4 CO2 [RHEA:19865]
  Location: Cytoplasm
  Evidence for the pathway: by sequence model

Pathway: protoporphyrin-IX biosynthesis (porphyrin-containing compound metabolism) in Rhodococcus jostii (strain RHA1).
